L-tryptophan biosynthesis in Maridesulfovibrio salexigens (strain ATCC 14822 / DSM 2638 / NCIMB 8403 / VKM B-1763) (Desulfovibrio salexigens)

Class: Amino-acid biosynthesis

Sub-pathway: L-tryptophan from chorismate
Step 2 of 5: Anthranilate phosphoribosyltransferase, gene trpD (Desal_3058), UniProt C6C1D5, EC 2.4.2.18
  N-(5-phospho-beta-D-ribosyl)anthranilate + diphosphate = 5-phospho-alpha-D-ribose 1-diphosphate + anthranilate [RHEA:11768]
  Cofactors: Mg(2+)
  Evidence for the pathway: by sequence model
Step 3 of 5: N-(5'-phosphoribosyl)anthranilate isomerase, gene trpF (Desal_3056), UniProt C6C1D3, EC 5.3.1.24
  N-(5-phospho-beta-D-ribosyl)anthranilate = 1-(2-carboxyphenylamino)-1-deoxy-D-ribulose 5-phosphate [RHEA:21540]
  Evidence for the pathway: by sequence model
Step 5 of 5: Tryptophan synthase alpha chain, gene trpA (Desal_3054), UniProt C6C1D1, EC 4.2.1.20
  (1S,2R)-1-C-(indol-3-yl)glycerol 3-phosphate + L-serine = D-glyceraldehyde 3-phosphate + L-tryptophan + H2O [RHEA:10532]
  Function: The alpha subunit is responsible for the aldol cleavage of indoleglycerol phosphate to indole and glyceraldehyde 3-phosphate.
  Evidence for the pathway: by sequence model
